ATXN7L1 (Homo sapiens): relations recorded in Comparative Toxicogenomics Database
Gene-to-gene relations here were derived automatically, often by joining two papers through a shared chemical. They need not mean that one gene acts on the other.

ATXN7L1 has its expression controlled by INS [PMID 28628672]; NOG [PMID 27188386].
ATXN7L1 is affected by (-)-epigallocatechin 3-gallate [PMID 22079256]; 2,3,7,8-tetrachlorodibenzodioxine [PMID 22574217]; 3-isobutyl-1-methyl-7H-xanthine [PMID 28628672]; CGP 52608 [PMID 28238834]; N(alpha)-methyl-L-tryptophan [PMID 31054353]; aflatoxin B1 [PMID 20106945, 27153756, 30157460]; benzo[a]pyrene [PMID 19770486, 20064835, 20106945, 27901495, 30157460, 32234424]; bisphenol A [PMID 28628672, 29275510, 31601247, 36232920]; butanal [PMID 26079696]; cadmium atom [PMID 35301059]; cisplatin [PMID 27392435, 27594783]; cyclosporin A [PMID 20106945, 27989131]; dexamethasone [PMID 28628672]; dorsomorphin [PMID 27188386]; doxorubicin [PMID 29803840]; fulvestrant [PMID 31601247]; hydralazine [PMID 17183730]; indometacin [PMID 28628672]; nickel sulfate [PMID 22714537]; paracetamol [PMID 22230336, 29067470, 33387578]; potassium chromate [PMID 22079256]; silicon dioxide [PMID 25895662]; tebuconazole [PMID 30458266]; testosterone [PMID 33359661]; trichostatin A [PMID 24935251].
ATXN7L1 is affected by urethane [PMID 28818685]; valproic acid [PMID 17183730, 23179753, 24935251, 29154799]; vorinostat [PMID 27188386].
ATXN7L1 is in a complex with RORA.